Cdr1os, Mir7-1, Mir7-2, Mir671 mouse PMID:28798046
GO-CAM causal activity model. Organism: Mus musculus.

Steps, upstream to downstream:
1. miRNA binding, enabled by Cdr1os [PMID 28798046]
   input: Mir7-1 [PMID 28798046]; Mir7-2 [PMID 28798046]; Mir671 [PMID 28798046]
   occurs in: brain [PMID 28798046]

2. lncRNA binding, enabled by Mir7-1 [PMID 28798046]
   input: Cdr1os [PMID 28798046]
   occurs in: brain [PMID 28798046]

3. lncRNA binding, enabled by Mir7-2 [PMID 28798046]
   occurs in: brain [PMID 28798046]

4. lncRNA binding, enabled by Mir671 [PMID 28798046]
   occurs in: brain [PMID 28798046]

5. activity of Cdr1os [PMID 28798046]
   is causally upstream of or within neuromuscular process [PMID 28798046]

6. activity of Cdr1os [PMID 28798046]
   is causally upstream of or within chemical synaptic transmission [PMID 28798046]

7. activity of Cdr1os [PMID 28798046]
   is causally upstream of or within step 8 (gene expression) [PMID 28798046]

8. gene expression
   input: Mir7-1 [PMID 28798046]; Mir7-2 [PMID 28798046]; Mir671 [PMID 28798046]; Fos [PMID 28798046]
   occurs in: brain [PMID 28798046]

9. activity of Cdr1os [PMID 28798046]
   is causally upstream of or within behavior [PMID 28798046]

Gene products: Cdr1os, Fos, Mir671, Mir7-1, Mir7-2